ENSA (endosulfine alpha)
Signalling relations curated in SPIKE. Organism: Homo sapiens.

Interacts with: ENO2 (IP) [PMID 16169070]; RAP2A (Y2H) [PMID 18624398]; CNKSR2 (Y2H) [PMID 17145710, 17353931]; MCM3 (Y2H) [PMID 17145710, 17353931]; KCTD15 (IP) [PMID 16169070]; ARIH2 (IP) [PMID 16169070]